L-tryptophan biosynthesis in Crocosphaera subtropica (strain ATCC 51142 / BH68) (Cyanothece sp. (strain ATCC 51142))

Class: Amino-acid biosynthesis

Sub-pathway: L-tryptophan from chorismate
Step 3 of 5: N-(5'-phosphoribosyl)anthranilate isomerase, gene trpF (cce_0998), UniProt B1WT19, EC 5.3.1.24
  N-(5-phospho-beta-D-ribosyl)anthranilate = 1-(2-carboxyphenylamino)-1-deoxy-D-ribulose 5-phosphate [RHEA:21540]
  Evidence for the pathway: by sequence model
Step 4 of 5: Indole-3-glycerol phosphate synthase, gene trpC (cce_2305), UniProt B1WQE4, EC 4.1.1.48
  1-(2-carboxyphenylamino)-1-deoxy-D-ribulose 5-phosphate + H(+) = (1S,2R)-1-C-(indol-3-yl)glycerol 3-phosphate + CO2 + H2O [RHEA:23476]
  Evidence for the pathway: by sequence model
Step 5 of 5: Tryptophan synthase alpha chain, gene trpA (cce_2130), UniProt B1WNQ1, EC 4.2.1.20
  (1S,2R)-1-C-(indol-3-yl)glycerol 3-phosphate + L-serine = D-glyceraldehyde 3-phosphate + L-tryptophan + H2O [RHEA:10532]
  Function: The alpha subunit is responsible for the aldol cleavage of indoleglycerol phosphate to indole and glyceraldehyde 3-phosphate.
  Evidence for the pathway: by sequence model
